A drug

Properties
  Formula: C6H9AlO6
  Exact mass: 204.0215
  Mol weight: 204.11

Efficacy
  Astringent

This drug is Aluminum acetate (USP).
KEGG drug D02843

Classification
  Risk category of Japanese OTC drugs > Third-class OTC drugs > Inorganic and organic chemicals > Aluminum acetate

Cross-references
  CAS: 139-12-8
  PubChem: 17397000
  J-GLOBAL: J5.641C
